Characterised fungal biosynthetic genes: soppiline C (FunBGCs)

Organism: Penicillium soppi Okera-1

Genes, in cluster order
- pspA (2533 aa, +): polyketide synthase PspA

References: PMID 31086874